LMO2
Type: protein
Organism: Homo sapiens
Identifier: P25791
Protein name: Rhombotin-2

Targets:
LMO2 up-regulates TAL1 by binding. PMID 9020185
LMO2 increases the expression of ANGPT2 by transcriptional regulation (indirect). PMID 22792348
LMO2 increases the expression of ERG by transcriptional regulation (indirect). PMID 21536859